MNXR123384: reaction in the MetaNetX namespace

Reaction: S-adenosyl-L-homocysteine + an N6-methyl-threonylcarbamoyladenosine 37 in tRNA + H(+) = S-adenosyl-L-methionine + an N6-L-threonylcarbamoyladenine37 in tRNA
Mass and charge balanced.
EC numbers: 2.1.1

The same reaction in each source database:
- MetaCyc RXN0-7114: S-adenosyl-L-methionine + an N6-L-threonylcarbamoyladenine37 in tRNA => an N6-methyl-threonylcarbamoyladenosine 37 in tRNA + S-adenosyl-L-homocysteine + H+
- ModelSEED rxn42751: S-Adenosyl-L-methionine + N6-L-threonylcarbamoyladenine37-tRNAs = S-Adenosyl-homocysteine + H+ + N6-met-threonylcarbamoyl-A37-tRNAs
